# ASCC1 (activating signal cointegrator 1 complex subunit 1)

Organism: Homo sapiens
Source: CollecTRI2
Regulator class: candidate transcription cofactor
Content: signed links from curated resources and from text mining of abstracts (ExTRI2); counts in brackets are statements of an increase or a decrease

Activated targets (13):
- ERG (ETS transcription factor ERG): ExTRI2; PMID 18978193
- RHOA (ras homolog family member A): ExTRI2; PMID 30271600
- RUNX2 (RUNX family transcription factor 2): ExTRI2; PMID 37455927
- KCND2 (potassium voltage-gated channel subfamily D member 2): ExTRI2; PMID 18978193
- CDC42 (cell division cycle 42): ExTRI2; PMID 30271600
- RAC1 (Rac family small GTPase 1): ExTRI2; PMID 30271600
- KCNC1 (potassium voltage-gated channel subfamily C member 1): ExTRI2; PMID 18978193
- KCNB1 (potassium voltage-gated channel subfamily B member 1): ExTRI2; PMID 18978193
- KCNJ2 (potassium inwardly rectifying channel subfamily J member 2): ExTRI2; PMID 18978193
- KCNQ4 (potassium voltage-gated channel subfamily Q member 4): ExTRI2; PMID 33533890
- ICAM3 (intercellular adhesion molecule 3): ExTRI2; PMID 29477378
- SERPINF1 (serpin family F member 1): ExTRI2; PMID 37455927
- BCL2 (BCL2 apoptosis regulator): ExTRI2; PMID 12370827

Repressed targets (4):
- BIRC2 (baculoviral IAP repeat containing 2): ExTRI2; PMID 26503956
- TNF (tumor necrosis factor): ExTRI2; PMID 26503956
- TNFSF10 (TNF superfamily member 10): ExTRI2; PMID 26503956
- CXCL8 (C-X-C motif chemokine ligand 8): ExTRI2; PMID 26503956

Targets with no sign in the literature, given a positive sign by the database's default rules (2):
- HCK (HCK proto-oncogene, Src family tyrosine kinase): ExTRI2; PMID 10958693
- PACERR (PTGS2 antisense NFKB1 complex-mediated expression regulator RNA): ExTRI2; PMID 37097538
